EC 2.3.1.121: 1-alkenylglycerophosphoethanolamine O-acyltransferase (BRENDA)
Reaction: acyl-CoA + 1-alkenylglycerophosphoethanolamine = CoA + 1-alkenyl-2-acylglycerophosphoethanolamine
Class: Transferases > Acyltransferases > Transferring groups other than aminoacyl groups
Synonyms: acyltransferase, alkenylglycerophosphoethanolamine, More
MetaCyc pathways: phosphatidate biosynthesis (yeast); phospholipid remodeling (phosphatidate, yeast); phospholipid remodeling (phosphatidylethanolamine, yeast)
KEGG pathways: Ether lipid metabolism

Protein in Cavia porcellus: guinea pig [Arthur 1987]
Natural substrates and products in Cavia porcellus: acyl-CoA + 1-alkenylglycerophosphoethanolamine -> CoA + 1-alkenyl-2-acylglycerophosphoethanolamine (involved in glycerophospholipid metabolism) [Arthur 1987]
Substrates and products in Cavia porcellus: acyl-CoA + 1-alkenylglycerophosphoethanolamine -> CoA + 1-alkenyl-2-acylglycerophosphoethanolamine [Arthur 1987]; arachidonoyl-CoA + 1-alkenylglycerophosphoethanolamine -> CoA + 1-alkenyl-2-arachidonoylglycerophosphoethanolamine [Arthur 1987]; linoleoyl-CoA + 1-alkenylglycerophosphoethanolamine -> CoA + 1-alkenyl-2-linoleoylglycerophosphoethanolamine (best substrate) [Arthur 1987]; oleoyl-CoA + 1-alkenylglycerophosphoethanolamine -> CoA + 1-alkenyl-2-oleoylglycerophosphoethanolamine (poor substrate) [Arthur 1987]; palmitoyl-CoA + 1-alkenylglycerophosphoethanolamine -> CoA + 1-alkenyl-2-palmitoylglycerophosphoethanolamine [Arthur 1987]; stearoyl-CoA + 1-alkenylglycerophosphoethanolamine -> CoA + 1-alkenyl-2-stearoylglycerophosphoethanolamine (poor substrate) [Arthur 1987]
Activators (+) in Cavia porcellus: dithiothreitol (activation) [Arthur 1987]; glutathione (activation) [Arthur 1987]
Inhibitors (-) in Cavia porcellus: Ca2+ (50% inhibition at 5 mM) [Arthur 1987]; iodoacetate (inhibition at 0.5 mM) [Arthur 1987]; N-ethylmaleimide (inhibition at 0.5 mM) [Arthur 1987]
Localisation in Cavia porcellus: microsome [Arthur 1987]
Source tissue in Cavia porcellus: heart [Arthur 1987]
pH optimum in Cavia porcellus: 8-9 (microsomal preparation) [Arthur 1987]
Temperature optimum in Cavia porcellus: 25 °C (microsomal preparation) [Arthur 1987]
Thermal stability in Cavia porcellus: 55 °C (56% loss of activity after 1 min) [Arthur 1987]

Protein in Arabidopsis thaliana: LPEAT2 (Q8S8S2) [Jasieniecka-Gazarkiewicz 2016]
Natural substrates and products in Arabidopsis thaliana: oleoyl-CoA + 1-oleoyl-lysophosphatidic acid <=> CoA + 1,2-dioleoyl-sn-lysophosphatidic acid [Jasieniecka-Gazarkiewicz 2016]; oleoyl-CoA + 1-oleoyl-sn-lysophosphatidylcholine <=> CoA + 1,2-dioleoyl-sn-lysophosphatidylcholine [Jasieniecka-Gazarkiewicz 2016]; oleoyl-CoA + 1-oleoyl-sn-lysophosphatidylethanolamine <=> CoA + 1,2-dioleoyl-sn-lysophosphatidylethanolamine [Jasieniecka-Gazarkiewicz 2016]
Substrates and products in Arabidopsis thaliana: substrate specificity (towards different acyl acceptors) of the lysophospholipid:acyl-CoA acyltransferase in the forward reactions with [14C]18:1-CoA, assay optimization. Ratio between reverse and forward activities for different LPLATs for different phospholipids, overview. AtLPEAT2 incorporated similar amounts in PtdCho and PtdEtn by exchange [Jasieniecka-Gazarkiewicz 2016]; oleoyl-CoA + 1-oleoyl-lysophosphatidic acid <=> CoA + 1,2-dioleoyl-sn-lysophosphatidic acid (cf. EC 2.3.1.51) [Jasieniecka-Gazarkiewicz 2016]; oleoyl-CoA + 1-oleoyl-sn-lysophosphatidylcholine <=> CoA + 1,2-dioleoyl-sn-lysophosphatidylcholine (cf. EC 2.3.1.23) [Jasieniecka-Gazarkiewicz 2016]; oleoyl-CoA + 1-oleoyl-sn-lysophosphatidylethanolamine <=> CoA + 1,2-dioleoyl-sn-lysophosphatidylethanolamine (preferred substrate) [Jasieniecka-Gazarkiewicz 2016]
Localisation in Arabidopsis thaliana: microsome [Jasieniecka-Gazarkiewicz 2016]
pH optimum in Arabidopsis thaliana: 7.2 (assay at) [Jasieniecka-Gazarkiewicz 2016]
Temperature optimum in Arabidopsis thaliana: 30 °C (assay at) [Jasieniecka-Gazarkiewicz 2016]
Names used in Arabidopsis thaliana: LPEAT2 [Jasieniecka-Gazarkiewicz 2016]; LPLAT [Jasieniecka-Gazarkiewicz 2016]; lysophospholipid acyltransferase [Jasieniecka-Gazarkiewicz 2016]; lysophospholipid:acyl-CoA acyltransferase [Jasieniecka-Gazarkiewicz 2016]; see also EC 2.3.1.23 and EC 2.3.1.51 [Jasieniecka-Gazarkiewicz 2016]

Protein in Camelina sativa: studied in [Klinska 2020]
Substrates and products in Camelina sativa: linolenoyl-CoA + 1-oleoylglycerophosphoethanolamine -> CoA + 1-oleoyl-2-linolenoylglycerophosphoethanolamine [Klinska 2020]; linoleoyl-CoA + 1-oleoylglycerophosphoethanolamine -> CoA + 1-oleoyl-2-linoleoylglycerophosphoethanolamine (best substrate) [Klinska 2020]; oleoyl-CoA + 1-oleoylglycerophosphoethanolamine -> CoA + 1,2-dioleoylglycerophosphoethanolamine [Klinska 2020]
Activators (+) in Camelina sativa: Mg2+ (0.5-2.0 mM, up to 40-50% enhanced activity) [Klinska 2020]
Inhibitors (-) in Camelina sativa: Ca2+ (2 mM, about 60% inhibition) [Klinska 2020]; K+ (0.5 mM, about 65% inhibition) [Klinska 2020]
Source tissue in Camelina sativa: seed [Klinska 2020]
pH optimum in Camelina sativa: 9-10 [Klinska 2020]
Temperature optimum in Camelina sativa: 30 °C [Klinska 2020]
Temperature range in Camelina sativa: 20 °C (about 50% of maximum activity) [Klinska 2020]
Names used in Camelina sativa: LPEAT [Klinska 2020]

References:
[Arthur 1987] Arthur, G.; Page, L.; Choy, P.C. Acylation of 1-alkenylglycerophosphoethanolamine and 1-acylglycerophosphoethanolamine in guinea-pig heart microsomes (1987), Biochim. Biophys. Acta, 921, 259-265.
[Jasieniecka-Gazarkiewicz 2016] Jasieniecka-Gazarkiewicz, K.; Demski, K.; Lager, I.; Stymne, S.; Banas, A. Possible role of different yeast and plant lysophospholipid acyl-CoA acyltransferases (LPLATs) in acyl remodelling of phospholipids (2016), Lipids, 51, 15-23 .
[Klinska 2020] Klinska, S.; Jasieniecka-Gazarkiewicz, K.; Demski, K.; Banas, A. Editing of phosphatidic acid and phosphatidylethanolamine by acyl-CoA lysophospholipid acyltransferases in developing Camelina sativa seeds (2020), Planta, 252, 0004.